Organism: Campylobacter jejuni subsp. jejuni serotype O:2 (strain ATCC 700819 / NCTC 11168)

Member: Phosphate acyltransferase, gene plsX (Cj0329c), UniProt Q9PIH0, EC 2.3.1.274
  a fatty acyl-[ACP] + phosphate = an acyl phosphate + holo-[ACP] [RHEA:42292]
  Location: Cytoplasm
  Function: Catalyzes the reversible formation of acyl-phosphate (acyl-PO(4)) from acyl-[acyl-carrier-protein] (acyl-ACP). This enzyme utilizes acyl-ACP as fatty acyl donor, but not acyl-CoA.
  Evidence for the pathway: by sequence model
Member: Glycerol-3-phosphate acyltransferase, gene plsY (Cj0357c), UniProt Q9PIE4, EC 2.3.1.275
  an acyl phosphate + sn-glycerol 3-phosphate = a 1-acyl-sn-glycero-3-phosphate + phosphate [RHEA:34075]
  Location: Cell inner membrane; Multi-pass membrane protein
  Function: Catalyzes the transfer of an acyl group from acyl-phosphate (acyl-PO(4)) to glycerol-3-phosphate (G3P) to form lysophosphatidic acid (LPA). This enzyme utilizes acyl-phosphate as fatty acyl donor, but not acyl-CoA or acyl-ACP.
  Evidence for the pathway: by sequence model

Pathway: phospholipid metabolism (lipid metabolism) in Campylobacter jejuni subsp. jejuni serotype O:2 (strain ATCC 700819 / NCTC 11168).
